Reaction: pentalenene (MNXM1585) + 4 a reduced ferredoxin [iron-sulfur] cluster (MNXM169) + 4 H(+) (MNXM1) + 2 O2 (MNXM735438) = 4 an oxidized ferredoxin [iron-sulfur] cluster (MNXM178) + (2R,5R,8S)-2,10,10-Trimethyltricyclo[6.3.0.01,5]undec-6-ene-6-carbaldehyde (MNXM733308) + 3 H2O (WATER)
Mass and charge balanced.

The same reaction in each source database:
- KEGG: Pentalenene + 4 Reduced ferredoxin + 4 H+ + 2 Oxygen <=> Pentalen-13-al + 4 Oxidized ferredoxin + 3 H2O

Names: pentalenene,reduced ferredoxin:oxygen 13-oxidoreductase; pentalenene oxygenase
EC numbers: 1.14.15.32 (pentalenene oxygenase)
Source identifiers: KEGG R09814
MetaNetX MNXR150640
